Text mining of the figure suggests these Mus musculus genes: Cgas, Calr, Rf

Caption: (1) Radiotherapy leads to tissue damage, including immune cell depletion. (2) Radiotherapy has a direct cytotoxic effect on tumour cells inducing DNA damage leading to activation of the cGAS/STING pathway resulting in: (3) immunological cell death (ICD) and activation of inflammatory signals including the release of tumour-associated antigenic peptides (antigens), damage-associated molecular patterns (DAMPs), calreticulin (CALR) expression and major histocompatibility class I (MHC I) surface expression. This up-regulation leads to activation of dendritic cells (DCs) that (4) migrate to lymph nodes resulting in antigen presentation and subsequent (5) priming of tumour-specific T cell and proliferation. (6) Primed T-cells then attack tumours located within the irradiated field and in distant locations (abscopal effect). This response can be enhanced by addition of immune checkpoint inhibitors (ICIs) such as anti PD-1/PDL-1 and anti CTLA-4 agents to counteract the immunosuppressive effect of Radiotherapy.
Paper: Combining Radiotherapy and Immunotherapy in Metastatic Breast Cancer: Current Status and Future Directions. Steven David, et al. Biomedicines. 2022 Apr;10(4):821. PMC9024725, F1
Pathway figure: Combining Radiotherapy and Immunotherapy in Metastatic Breast Cancer: Current Status and Future Directions
